TRIM29 regulating anti-DNA virus immune response through targeting STING
TRIM29 negatively controls antiviral immune response through targeting STING for degradation. Qijie Li, et al. Cell Discov. 2018;4:13. PMC5859251, F6

Viral dsDNA, or self-dsDNA, is sensed by cGAS and other DNA sensors such as DDX41 and IFI16. cGAS catalyzes the synthesis of cGAMP, which functions as a second messenger to activate STING–TBK1–IRF3 pathway, leading to IFN-I production. NF-κB pathway is also activated by TBK1 to trigger proinflammatory cytokine production. These cytokines are crucial to mediate an efficient antiviral immune response. TRIM29 is induced by DNA virus and cytosolic DNA stimulation, and targets STING for K48 ubiquitination and degradation, therefore downregulates STING-dependent signaling pathway, to prevent the overcommitted immune response

Possible Homo sapiens genes, matched automatically to the figure's text: CGAS, DDX41, TBK1, IRF3, TRIM29
